U46619
Type: synthetic organic

Targets:
DP1 receptor [PTGDR] (agonist, full agonist; pKi 5.4-5.9; human; PMID 9579725, 10634944)
DP2 receptor [PTGDR2] (agonist, full agonist; pKi 5.5; human; PMID 12466225)
EP1 receptor [Ptger1] (agonist, full agonist; pKi 5.2; rat; PMID 9537820)
EP1 receptor [PTGER1] (agonist, full agonist; pKi 4.5; human; PMID 10634944)
EP2 receptor [PTGER2] (agonist, full agonist; pKi 4.9; human; PMID 10634944)
EP2 receptor [Ptger2] (agonist, full agonist; pKi 5.1; rat; PMID 9537820)
EP3 receptor [Ptger3] (agonist, full agonist; pKi 4.8; rat; EP3α isoform; PMID 9537820)
EP3 receptor [Ptger3] (agonist, full agonist; pEC50 6.8; rat; EP3α isoform; PMID 9537820)
EP3 receptor [PTGER3] (agonist, full agonist; pKi 4.9; human; PMID 10634944)
EP4 receptor [PTGER4] (agonist, full agonist; pKi 5.7; human; PMID 10634944)
EP4 receptor [Ptger4] (agonist, full agonist; pKi 5.6; rat; PMID 9537820)
FP receptor [PTGFR] (agonist, full agonist; pKi 6.6; human; PMID 10634944)
FP receptor [Ptgfr] (agonist, full agonist; pKi 6.0; mouse; PMID 9313928)
IP receptor [PTGIR] (agonist, full agonist; pKi 4.2; human; PMID 10634944)
TP receptor [Tbxa2r] (agonist, full agonist; pKi 7.2; mouse; PMID 9313928)
TP receptor [TBXA2R] (agonist, full agonist, selective; pKi 7.5; human; PMID 10634944)